MNXR155568: Diacylglycerol Kinase(C16:0,C16:0)

Reaction: Diacylglycerol(plasmodium,C16:0,C16:0) (MNXM1092763) + ATP (MNXM3) = Phosphatidic acid(plasmodium,C16:0,C16:0) (MNXM1093595) + ADP (MNXM40333)
Not balanced or not checked.
Compounds:
- Diacylglycerol(plasmodium,C16:0,C16:0) (MNXM1092763; biggM:dag_pf_16_0_16_0)
- ATP (MNXM3; chebi:30616), C10H12N5O13P3, charge -4, SMILES NC1=NC=NC2=C1N=CN2[C@@H]1O[C@H](COP(=O)([O-])OP(=O)([O-])OP(=O)([O-])[O-])[C@@H](O)[C@H]1O
- Phosphatidic acid(plasmodium,C16:0,C16:0) (MNXM1093595; biggM:pa_pf_16_0_16_0)
- ADP (MNXM40333; chebi:456216), C10H12N5O10P2, charge -3, SMILES NC1=NC=NC2=C1N=CN2[C@@H]1O[C@H](COP(=O)([O-])OP(=O)([O-])[O-])[C@@H](O)[C@H]1O

The same reaction in each source database:
- BiGG DAGK_16_0_16_0 (Diacylglycerol Kinase(C16:0,C16:0)): ADP C10H12N5O10P2 + H+ + Phosphatidic acid(plasmodium,C16:0,C16:0) = ATP C10H12N5O13P3 + Diacylglycerol(plasmodium,C16:0,C16:0)
